Phaseolin (cpd07400) in ModelSEED biochemistry

formula C20H18O4, charge 0, mass 322.0; SMILES CC1(C)C=Cc2c(ccc3c2O[C@H]2c4ccc(O)cc4OC[C@@H]32)O1; InChIKey LWTDZKXXJRRKDG-KXBFYZLASA-N

Synonyms: (-)-Phaseollin; (-)-phaseollin

KEGG C10514; MetaCyc CPD-4884

Formed in:
- NADPH + O2 + H+ + Phaseollidin => 2 H2O + NADP + Phaseolin (rxn24052)
Consumed in:
- O2 + H+ + Phaseolin + NADH-P-OR-NOP <=> H2O + NAD-P-OR-NOP + 1alpha-hydroxy-phaseollone (rxn45245)